Econazole
KEGG drug group DG00363

[Class]
* Antifungal
* DG01883  Imidazole antifungal

[Members]
* D03936  Econazole (USAN/INN)
* D00881  Econazole nitrate (JAN/USP)  <US>

[Comment]
* ATC code: D01AC03 G01AF05
